MNXR103074: Phosphatidic acid phosphatase (C16:0, C16:0)

Reaction: Diacylglycerol (homo sapiens, C16:0, C16:0) (MNXM145894) + phosphate (MNXM9) = Phosphatidic acid (homo sapiens, C16:0, C16:0) (MNXM146428) + H2O (WATER)
Not balanced or not checked.

The same reaction in each source database:
- BiGG PPAP_16_0_16_0 (Phosphatidic acid phosphatase (C16:0, C16:0)): Phosphate + Diacylglycerol (homo sapiens, C16:0, C16:0) = H2O H2O + Phosphatidic acid (homo sapiens, C16:0, C16:0)
